slc26a3.1 (ZFIN:ZDB-GENE-041210-180)
GO-CAM causal activity model. Organism: Danio rerio.

Annotated activities:
- slc26a3.1 acts causally upstream of or within monoatomic anion homeostasis [PMID 19641131]
- slc26a3.1 acts causally upstream of or within response to salt stress [PMID 19641131]
- slc26a3.1 acts causally upstream of or within chloride transport [PMID 19801433]
- slc26a3.1 has sodium:bicarbonate symporter activity [PMID 19801433]